PDGFRL (Homo sapiens): relations recorded in Comparative Toxicogenomics Database
Pathway Commons computed the links between genes from records about chemicals. Many just mean that two genes share a chemical or a treatment in the cited papers.

PDGFRL has its expression controlled by INS [PMID 28628672].
PDGFRL is affected by (+)-catechin [PMID 24763279]; 1-nitropyrene [PMID 19041380]; 17beta-estradiol [PMID 19484750, 21185374, 36828454]; 2,3,7,8-tetrachlorodibenzodioxine [PMID 20106945, 21632981]; 3-isobutyl-1-methyl-7H-xanthine [PMID 28628672]; Aflatoxin B2 alpha [PMID 30157460]; N(alpha)-methyl-L-tryptophan [PMID 31054353]; Resveratrol [PMID 23557933]; S-(1,2-dichlorovinyl)-L-cysteine [PMID 35811015]; T-2 toxin [PMID 31299295, 31863870]; aflatoxin B1 [PMID 30157460]; all-trans-retinoic acid [PMID 20530235, 23724009]; amiodarone [PMID 19774075]; benzo[a]pyrene [PMID 20106945, 21632981, 26238291, 27901495]; benzo[a]pyrene diol epoxide I [PMID 26238291]; bis(2-ethylhexyl) phthalate [PMID 31163220]; bisphenol A [PMID 30248606, 30951980, 31601247, 36828454]; cadmium atom [PMID 31738976]; calcitriol [PMID 26485663]; cobalt dichloride [PMID 19376846, 24612858]; copper(II) sulfate [PMID 19549813]; cyclosporin A [PMID 20106945, 25562108]; dexamethasone [PMID 25047013, 28628672]; dinophysistoxin 1 [PMID 28939011]; dioxygen [PMID 26516004].
PDGFRL is affected by doxorubicin [PMID 29803840]; entinostat [PMID 27188386]; folic acid [PMID 21867686]; indometacin [PMID 28628672]; lithium chloride [PMID 23527032]; methylmercury chloride [PMID 28001369]; quercetin [PMID 21632981]; quinolin-8-ol [PMID 21632981]; sodium arsenite [PMID 22714537, 28589171, 37682722]; sunitinib [PMID 31533062]; temozolomide [PMID 31758290]; tungsten molecular entity [PMID 28666766]; urethane [PMID 28818685]; valproic acid [PMID 17963808, 23179753, 24896083, 24935251, 25979313, 27188386 and 1 more]; zearalenone [PMID 36828454]; zoledronic acid [PMID 24714768].